Organism: Pseudomonas aeruginosa PAO1
Location: Cytoplasmic Membrane
General function: osmoregulated periplasmic glucan biosynthetic process, single-species biofilm formation
Specific function: transferase activity, transferring hexosyl groups, transferase activity, transferring glycosyl groups

Gene Ontology
Function: transferase activity, transferring hexosyl groups; transferase activity, transferring glycosyl groups
Process: osmoregulated periplasmic glucan biosynthetic process; single-species biofilm formation

Protein: OpgH MdoH (opgH, PA5077); also called mdoH